Cisplatin (part 34 of 34)
Homo sapiens, Comparative Toxicogenomics Database, MeSH D002945

- Cisplatin affects response to antineoplastic agent, in Mammary Glands, Human, Cell Line, Tumor (PMID 20798217)
- [Cisplatin affects response to antineoplastic agent] which affects the susceptibility to N-(oxo-5,6-dihydrophenanthridin-2-yl)-N,N-dimethylacetamide hydrochloride, in Mammary Glands, Human, Cell Line, Tumor (PMID 20798217)
- [Cisplatin co-treated with Paclitaxel] results in decreased response to antineoplastic agent, in Ovary, Cell Line, Tumor (PMID 20705681)
- [[Cisplatin co-treated with Paclitaxel] results in decreased response to antineoplastic agent] which results in decreased susceptibility to Cisplatin, in Ovary, Cell Line, Tumor (PMID 20705681)
- [[Cisplatin co-treated with Paclitaxel] results in decreased response to antineoplastic agent] which results in decreased susceptibility to Doxorubicin, in Ovary, Cell Line, Tumor (PMID 20705681)
- [[Cisplatin co-treated with Paclitaxel] results in decreased response to antineoplastic agent] which results in decreased susceptibility to Methotrexate, in Ovary, Cell Line, Tumor (PMID 20705681)
- [[Cisplatin co-treated with Paclitaxel] results in decreased response to antineoplastic agent] which results in decreased susceptibility to Paclitaxel, in Ovary, Cell Line, Tumor (PMID 20705681)
- Cisplatin results in decreased response to antineoplastic agent, in Lung, Cell Line, Tumor (PMID 24345465)
- [Cisplatin results in decreased response to antineoplastic agent] inhibits the reaction [Cisplatin results in increased expression of CASP3 protein modified form], in Lung, Cell Line, Tumor (PMID 24345465)
- [Cisplatin results in decreased response to antineoplastic agent] which results in decreased expression of ABCA11P mRNA, in Lung, Cell Line, Tumor (PMID 24345465)
- [Cisplatin results in decreased response to antineoplastic agent] which results in decreased expression of ABCA1 mRNA, in Lung, Cell Line, Tumor (PMID 24345465)
- [Cisplatin results in decreased response to antineoplastic agent] which results in decreased expression of ABCA3 mRNA, in Lung, Cell Line, Tumor (PMID 24345465)
- [Cisplatin results in decreased response to antineoplastic agent] which results in decreased expression of ABCA7 mRNA, in Lung, Cell Line, Tumor (PMID 24345465)
- [Cisplatin results in decreased response to antineoplastic agent] which results in decreased expression of ABCB10 mRNA, in Lung, Cell Line, Tumor (PMID 24345465)
- [Cisplatin results in decreased response to antineoplastic agent] which results in decreased expression of ABCB9 mRNA, in Lung, Cell Line, Tumor (PMID 24345465)
- [Cisplatin results in decreased response to antineoplastic agent] which results in decreased expression of ABCC10 mRNA, in Lung, Cell Line, Tumor (PMID 24345465)
- [Cisplatin results in decreased response to antineoplastic agent] which results in decreased expression of ABCC11 mRNA, in Lung, Cell Line, Tumor (PMID 24345465)
- [Cisplatin results in decreased response to antineoplastic agent] which results in decreased expression of ABCC1 mRNA, in Lung, Cell Line, Tumor (PMID 24345465)
- [Cisplatin results in decreased response to antineoplastic agent] which results in decreased expression of ABCC2 mRNA, in Lung, Cell Line, Tumor (PMID 24345465)
- [Cisplatin results in decreased response to antineoplastic agent] which results in decreased expression of ABCC4 mRNA, in Lung, Cell Line, Tumor (PMID 24345465)
- [Cisplatin results in decreased response to antineoplastic agent] which results in decreased expression of ABCC5 mRNA, in Lung, Cell Line, Tumor (PMID 24345465)
- [Cisplatin results in decreased response to antineoplastic agent] which results in decreased expression of ABCC8 mRNA, in Lung, Cell Line, Tumor (PMID 24345465)
- [Cisplatin results in decreased response to antineoplastic agent] which results in decreased expression of ABCD3 mRNA, in Lung, Cell Line, Tumor (PMID 24345465)
- [Cisplatin results in decreased response to antineoplastic agent] which results in decreased expression of ABCD4 mRNA, in Lung, Cell Line, Tumor (PMID 24345465)
- [Cisplatin results in decreased response to antineoplastic agent] which results in decreased expression of ABCF2 mRNA, in Lung, Cell Line, Tumor (PMID 24345465)
- [Cisplatin results in decreased response to antineoplastic agent] which results in decreased expression of ABCG4 mRNA, in Lung, Cell Line, Tumor (PMID 24345465)
- [Cisplatin results in decreased response to antineoplastic agent] which results in decreased expression of TAP1 mRNA, in Lung, Cell Line, Tumor (PMID 24345465)
- [Cisplatin results in decreased response to antineoplastic agent] which results in decreased expression of TAP2 mRNA, in Lung, Cell Line, Tumor (PMID 24345465)
- [Cisplatin results in decreased response to antineoplastic agent] which results in increased expression of ABCA12 mRNA, in Lung, Cell Line, Tumor (PMID 24345465)
- [Cisplatin results in decreased response to antineoplastic agent] which results in increased expression of ABCA2 mRNA, in Lung, Cell Line, Tumor (PMID 24345465)
- [Cisplatin results in decreased response to antineoplastic agent] which results in increased expression of ABCA4 mRNA, in Lung, Cell Line, Tumor (PMID 24345465)
- [Cisplatin results in decreased response to antineoplastic agent] which results in increased expression of ABCA5 mRNA, in Lung, Cell Line, Tumor (PMID 24345465)
- [Cisplatin results in decreased response to antineoplastic agent] which results in increased expression of ABCB1 mRNA, in Lung, Cell Line, Tumor (PMID 24345465)
- [Cisplatin results in decreased response to antineoplastic agent] which results in increased expression of ABCB6 mRNA, in Lung, Cell Line, Tumor (PMID 24345465)
- [Cisplatin results in decreased response to antineoplastic agent] which results in increased expression of ABCB7 mRNA, in Lung, Cell Line, Tumor (PMID 24345465)
- [Cisplatin results in decreased response to antineoplastic agent] which results in increased expression of ABCB8 mRNA, in Lung, Cell Line, Tumor (PMID 24345465)
- [Cisplatin results in decreased response to antineoplastic agent] which results in increased expression of ABCC3 mRNA, in Lung, Cell Line, Tumor (PMID 24345465)
- [Cisplatin results in decreased response to antineoplastic agent] which results in increased expression of ABCC6 mRNA, in Lung, Cell Line, Tumor (PMID 24345465)
- [Cisplatin results in decreased response to antineoplastic agent] which results in increased expression of ABCD1 mRNA, in Lung, Cell Line, Tumor (PMID 24345465)
- [Cisplatin results in decreased response to antineoplastic agent] which results in increased expression of ABCE1 mRNA, in Lung, Cell Line, Tumor (PMID 24345465)
- [Cisplatin results in decreased response to antineoplastic agent] which results in increased expression of ABCF1 mRNA, in Lung, Cell Line, Tumor (PMID 24345465)
- [Cisplatin results in decreased response to antineoplastic agent] which results in increased expression of ABCF3 mRNA, in Lung, Cell Line, Tumor (PMID 24345465)
- [Cisplatin results in decreased response to antineoplastic agent] which results in increased expression of ABCG1 mRNA, in Lung, Cell Line, Tumor (PMID 24345465)
- [Cisplatin results in decreased response to antineoplastic agent] which results in increased expression of ABCG2 mRNA, in Lung, Cell Line, Tumor (PMID 24345465)
- [Doxorubicin results in decreased response to antineoplastic agent] which results in decreased susceptibility to Cisplatin, in HL-60 Cells (PMID 27736728)
- [geraniol results in increased response to antineoplastic agent] which results in increased susceptibility to Cisplatin, in PC-3 Cells (PMID 21371438)
- [Melphalan results in decreased response to antineoplastic agent] which results in decreased susceptibility to Cisplatin, in Myeloid Progenitor Cells, Cell Line, Tumor (PMID 25351371)
- [Metformin results in increased response to antineoplastic agent] which results in increased susceptibility to Cisplatin, in Cervix Uteri, Epithelial Cells, Cell Line, Tumor (PMID 28576465)
- [Methotrexate results in decreased response to antineoplastic agent] which results in decreased susceptibility to Cisplatin, in MCF-7 Cells (PMID 24736981)
- [N-(oxo-5,6-dihydrophenanthridin-2-yl)-N,N-dimethylacetamide hydrochloride affects response to antineoplastic agent] which affects the susceptibility to Cisplatin, in Mammary Glands, Human, Cell Line, Tumor (PMID 20798217)
- [Quercetin results in decreased response to antineoplastic agent] which results in decreased susceptibility to Cisplatin, in Ovary, Cell Line, Tumor (PMID 24999622)
- sanguinarine inhibits the reaction [Cisplatin results in decreased response to antineoplastic agent], in Lung, Cell Line, Tumor (PMID 24345465)
- [trigonelline results in increased response to antineoplastic agent] which results in increased susceptibility to Cisplatin, in Lung, Cell Line, Tumor (PMID 33148531)
- Cisplatin results in decreased response to cisplatin, in Intestine, Large, Cell Line, Tumor (PMID 31563593)
- Cisplatin results in decreased response to cisplatin, in Bone and Bones, Cell Line, Tumor (PMID 34524571)
- Cisplatin results in decreased response to cisplatin, in Lung, Cell Line, Tumor (PMID 34664776)
- [Cisplatin results in decreased response to cisplatin] promotes the reaction [HDAC6 protein binds to and results in increased stability of ESRRA protein], in Bone and Bones, Cell Line, Tumor (PMID 34524571)
- [Cisplatin results in decreased response to cisplatin] which results in decreased expression of MIR625 mRNA, in Lung, Cell Line, Tumor (PMID 34664776)
- [[Cisplatin results in decreased response to cisplatin] which results in decreased expression of MIR625 mRNA] which results in decreased susceptibility to Cisplatin, in Lung, Cell Line, Tumor (PMID 34664776)
- [[Cisplatin results in decreased response to cisplatin] which results in decreased expression of MIR625 mRNA] which results in increased expression of ABCB1 protein, in Lung, Cell Line, Tumor (PMID 34664776)
- [[Cisplatin results in decreased response to cisplatin] which results in decreased expression of MIR625 mRNA] which results in increased expression of ABCC1 protein, in Lung, Cell Line, Tumor (PMID 34664776)
- [[Cisplatin results in decreased response to cisplatin] which results in decreased expression of MIR625 mRNA] which results in increased expression of BCL2 protein, in Lung, Cell Line, Tumor (PMID 34664776)
- [[Cisplatin results in decreased response to cisplatin] which results in decreased expression of MIR625 mRNA] which results in increased expression of MMP9 protein, in Lung, Cell Line, Tumor (PMID 34664776)
- [[Cisplatin results in decreased response to cisplatin] which results in decreased expression of MIR625 mRNA] which results in increased expression of WEE1 mRNA, in Lung, Cell Line, Tumor (PMID 34664776)
- [[Cisplatin results in decreased response to cisplatin] which results in decreased expression of MIR625 mRNA] which results in increased expression of WEE1 protein, in Lung, Cell Line, Tumor (PMID 34664776)
- [Cisplatin results in decreased response to cisplatin] which results in decreased susceptibility to Doxorubicin, in Intestine, Large, Cell Line, Tumor (PMID 31563593)
- [Cisplatin results in decreased response to cisplatin] which results in increased expression of ESRRA protein, in Bone and Bones, Cell Line, Tumor (PMID 34524571)
- [Cisplatin results in decreased response to cisplatin] which results in increased expression of HDAC6 mRNA, in Bone and Bones, Cell Line, Tumor (PMID 34524571)
- [Cisplatin results in decreased response to cisplatin] which results in increased expression of HDAC6 protein, in Bone and Bones, Cell Line, Tumor (PMID 34524571)
- [Cisplatin results in decreased response to cisplatin] which results in increased expression of SNAP47 mRNA alternative form, in Lung, Cell Line, Tumor (PMID 34664776)
- [[Cisplatin results in decreased response to cisplatin] which results in increased expression of SNAP47 mRNA alternative form] which results in decreased expression of BAX protein, in Lung, Cell Line, Tumor (PMID 34664776)
- [[Cisplatin results in decreased response to cisplatin] which results in increased expression of SNAP47 mRNA alternative form] which results in decreased expression of CASP3 protein modified form, in Lung, Cell Line, Tumor (PMID 34664776)
- [[Cisplatin results in decreased response to cisplatin] which results in increased expression of SNAP47 mRNA alternative form] which results in decreased expression of MIR346 mRNA, in Lung, Cell Line, Tumor (PMID 34664776)
- [[Cisplatin results in decreased response to cisplatin] which results in increased expression of SNAP47 mRNA alternative form] which results in decreased expression of MIR577 mRNA, in Lung, Cell Line, Tumor (PMID 34664776)
- [[Cisplatin results in decreased response to cisplatin] which results in increased expression of SNAP47 mRNA alternative form] which results in decreased expression of MIR625 mRNA, in Lung, Cell Line, Tumor (PMID 34664776)
- [[Cisplatin results in decreased response to cisplatin] which results in increased expression of SNAP47 mRNA alternative form] which results in decreased susceptibility to Cisplatin, in Lung, Cell Line, Tumor (PMID 34664776)
- [[Cisplatin results in decreased response to cisplatin] which results in increased expression of SNAP47 mRNA alternative form] which results in increased expression of ABCB1 protein, in Lung, Cell Line, Tumor (PMID 34664776)
- [[Cisplatin results in decreased response to cisplatin] which results in increased expression of SNAP47 mRNA alternative form] which results in increased expression of ABCC1 protein, in Lung, Cell Line, Tumor (PMID 34664776)
- [[Cisplatin results in decreased response to cisplatin] which results in increased expression of SNAP47 mRNA alternative form] which results in increased expression of BCL2 protein, in Lung, Cell Line, Tumor (PMID 34664776)
- [[Cisplatin results in decreased response to cisplatin] which results in increased expression of SNAP47 mRNA alternative form] which results in increased expression of MMP2 protein, in Lung, Cell Line, Tumor (PMID 34664776)
- [[Cisplatin results in decreased response to cisplatin] which results in increased expression of SNAP47 mRNA alternative form] which results in increased expression of MMP9 protein, in Lung, Cell Line, Tumor (PMID 34664776)
- [[Cisplatin results in decreased response to cisplatin] which results in increased expression of SNAP47 mRNA alternative form] which results in increased expression of WEE1 mRNA, in Lung, Cell Line, Tumor (PMID 34664776)
- [[Cisplatin results in decreased response to cisplatin] which results in increased expression of SNAP47 mRNA alternative form] which results in increased expression of WEE1 protein, in Lung, Cell Line, Tumor (PMID 34664776)
- [[Cisplatin results in decreased response to cisplatin] which results in increased expression of SNAP47 mRNA alternative form] which results in increased expression of WEE1 protein, in Lung, Cell Line, Tumor, Heterografts (PMID 34664776)
- [Cisplatin results in decreased response to cisplatin] which results in increased expression of WEE1 protein, in Lung, Cell Line, Tumor (PMID 34664776)
- [[Cisplatin results in decreased response to cisplatin] which results in increased expression of WEE1 protein] which results in increased expression of ABCB1 protein, in Lung, Cell Line, Tumor (PMID 34664776)
- [[Cisplatin results in decreased response to cisplatin] which results in increased expression of WEE1 protein] which results in increased expression of ABCC1 protein, in Lung, Cell Line, Tumor (PMID 34664776)
- [[Cisplatin results in decreased response to cisplatin] which results in increased expression of WEE1 protein] which results in increased expression of BCL2 protein, in Lung, Cell Line, Tumor (PMID 34664776)
- [[Cisplatin results in decreased response to cisplatin] which results in increased expression of WEE1 protein] which results in increased expression of MMP9 protein, in Lung, Cell Line, Tumor (PMID 34664776)
- ricolinostat inhibits the reaction [[Cisplatin results in decreased response to cisplatin] which results in increased expression of ESRRA protein], in Bone and Bones, Cell Line, Tumor (PMID 34524571)
- [Doxorubicin results in decreased response to doxorubicin] which results in decreased susceptibility to Cisplatin, in Intestine, Large, Cell Line, Tumor (PMID 31563593)
- Acetylcysteine inhibits the reaction [Cisplatin results in increased response to oxidative stress], in Ovary, Cell Line, Tumor (PMID 17320769)
- Acetylcysteine inhibits the reaction [FASLG protein promotes the reaction [Cisplatin results in increased response to oxidative stress]], in Epithelium, Cell Line, Tumor (PMID 17574045)
- [Cisplatin co-treated with Pemetrexed] promotes the reaction [Valproic Acid results in increased response to oxidative stress], in Epithelium, Cell Line, Tumor (PMID 19351772)
- Cisplatin results in increased response to oxidative stress, in Ovary, Cell Line, Tumor (PMID 17320769)
- Cisplatin results in increased response to oxidative stress, in Epithelium, Cell Line, Tumor (PMID 17574045)
- FASLG protein promotes the reaction [Cisplatin results in increased response to oxidative stress], in Epithelium, Cell Line, Tumor (PMID 17574045)
- [Betulinic Acid analog binds to Cisplatin] which results in increased response to radiation, in Neuroglia, Cell Line, Tumor (PMID 31586452)
- [Omeprazole results in increased susceptibility to Cisplatin] which affects riboflavin metabolic process, in A549 Cells (PMID 35447140)
- [[Omeprazole results in increased susceptibility to Cisplatin] which affects riboflavin metabolic process] which affects the abundance of Riboflavin, in A549 Cells (PMID 35447140)
- [Omeprazole results in increased susceptibility to Cisplatin] which affects ribonucleotide metabolic process, in A549 Cells (PMID 35447140)
- [[Omeprazole results in increased susceptibility to Cisplatin] which affects ribonucleotide metabolic process] which affects the abundance of 5-formamidoimidazole-4-carboxamide ribotide, in A549 Cells (PMID 35447140)
- Carbidopa inhibits the reaction [[Cisplatin affects serotonin metabolic process] which results in increased abundance of Serotonin], in Kidney Tubules, Proximal, Cell Line (PMID 34560070)
- Cisplatin affects serotonin metabolic process, in Kidney Tubules, Proximal, Cell Line (PMID 34560070)
- [Cisplatin affects serotonin metabolic process] which results in increased abundance of Serotonin, in Kidney Tubules, Proximal, Cell Line (PMID 34560070)
- Clorgyline promotes the reaction [[Cisplatin affects serotonin metabolic process] which results in increased abundance of Serotonin], in Kidney Tubules, Proximal, Cell Line (PMID 34560070)
- [Omeprazole results in increased susceptibility to Cisplatin] which affects serotonin metabolic process, in A549 Cells (PMID 35447140)
- [[Omeprazole results in increased susceptibility to Cisplatin] which affects serotonin metabolic process] which affects the abundance of N-acetylserotonin, in A549 Cells (PMID 35447140)
- [sarpogrelate co-treated with Carbidopa] inhibits the reaction [[Cisplatin affects serotonin metabolic process] which results in increased abundance of Serotonin], in Kidney Tubules, Proximal, Cell Line (PMID 34560070)
- sarpogrelate inhibits the reaction [[Cisplatin affects serotonin metabolic process] which results in increased abundance of Serotonin], in Kidney Tubules, Proximal, Cell Line (PMID 34560070)
- [Omeprazole results in increased susceptibility to Cisplatin] which affects spermidine metabolic process, in A549 Cells (PMID 35447140)
- [[Omeprazole results in increased susceptibility to Cisplatin] which affects spermidine metabolic process] which affects the abundance of Spermidine, in A549 Cells (PMID 35447140)
- astilbin inhibits the reaction [Cisplatin results in decreased succinate dehydrogenase activity], in HEK293 Cells (PMID 29471006)
- Cisplatin results in decreased succinate dehydrogenase activity, in HEK293 Cells (PMID 29471006)
- Acetylcysteine inhibits the reaction [[S100A11 mutant form results in increased susceptibility to Cisplatin] which results in increased superoxide anion generation], in Lung, Cell Line, Tumor (PMID 25940438)
- arachidonyltrifluoromethane inhibits the reaction [[S100A11 mutant form results in increased susceptibility to Cisplatin] which results in increased superoxide anion generation], in Lung, Cell Line, Tumor (PMID 25940438)
- ceric oxide inhibits the reaction [Cisplatin results in increased superoxide anion generation], in A549 Cells (PMID 29879412)
- ceric oxide inhibits the reaction [Cisplatin results in increased superoxide anion generation], in Caco-2 Cells (PMID 29879412)
- ceric oxide inhibits the reaction [Cisplatin results in increased superoxide anion generation], in HeLa Cells (PMID 29879412)
- ceric oxide inhibits the reaction [Cisplatin results in increased superoxide anion generation], in Liver, Cell Line, Tumor (PMID 29879412)
- Cisplatin results in increased superoxide anion generation, in A549 Cells (PMID 29879412)
- Cisplatin results in increased superoxide anion generation, in Caco-2 Cells (PMID 29879412)
- Cisplatin results in increased superoxide anion generation, in HeLa Cells (PMID 29879412)
- Cisplatin results in increased superoxide anion generation, in HCT116 Cells (PMID 29879412)
- Cisplatin results in increased superoxide anion generation, in Liver, Cell Line, Tumor (PMID 29879412)
- [S100A11 mutant form results in increased susceptibility to Cisplatin] which results in increased superoxide anion generation, in Lung, Cell Line, Tumor (PMID 25940438)
- Acetylcysteine inhibits the reaction [Cisplatin results in decreased superoxide dismutase activity], in Mesangial Cells, Cells, Cultured (PMID 29962303)
- [Arsenic Trioxide co-treated with Cisplatin] results in decreased superoxide dismutase activity, in Liver, Cell Line, Tumor (PMID 33634982)
- Carbidopa inhibits the reaction [Cisplatin results in decreased superoxide dismutase activity], in Kidney Tubules, Proximal, Cell Line (PMID 34560070)
- Cisplatin results in decreased superoxide dismutase activity, in HEK293 Cells (PMID 24113306)
- Cisplatin results in decreased superoxide dismutase activity, in Lung, Cell Line, Tumor (PMID 25776512)
- Cisplatin results in decreased superoxide dismutase activity, in Kidney Tubules, Cell Line (PMID 30452898)
- Cisplatin results in decreased superoxide dismutase activity, in Liver, Cell Line, Tumor (PMID 33634982)
- Cisplatin results in decreased superoxide dismutase activity, in Mesangial Cells, Cells, Cultured (PMID 29962303)
- Cisplatin results in decreased superoxide dismutase activity, in Kidney Tubules, Proximal, Cell Line (PMID 34560070)
- Cisplatin results in decreased superoxide dismutase activity, in Chondrocytes, Cell Line, Transformed (PMID 37497868)
- Clorgyline inhibits the reaction [Cisplatin results in decreased superoxide dismutase activity], in Kidney Tubules, Proximal, Cell Line (PMID 34560070)
- Curcumin inhibits the reaction [Cisplatin results in decreased superoxide dismutase activity], in HEK293 Cells (PMID 24113306)
- Curcumin inhibits the reaction [Vehicle Emissions promotes the reaction [Cisplatin results in decreased superoxide dismutase activity]], in HEK293 Cells (PMID 24113306)
- NFE2L2 protein affects the reaction [SRT1720 inhibits the reaction [Cisplatin results in decreased superoxide dismutase activity]], in Chondrocytes, Cell Line, Transformed (PMID 37497868)
- Omeprazole inhibits the reaction [Cisplatin results in decreased superoxide dismutase activity], in Kidney Tubules, Cell Line (PMID 30452898)
- PPARGC1A protein affects the reaction [SRT1720 inhibits the reaction [Cisplatin results in decreased superoxide dismutase activity]], in Chondrocytes, Cell Line, Transformed (PMID 37497868)
- Rutin inhibits the reaction [Cisplatin results in decreased superoxide dismutase activity], in Mesangial Cells, Cells, Cultured (PMID 29962303)
- [sarpogrelate co-treated with Carbidopa] inhibits the reaction [Cisplatin results in decreased superoxide dismutase activity], in Kidney Tubules, Proximal, Cell Line (PMID 34560070)
- sarpogrelate inhibits the reaction [Cisplatin results in decreased superoxide dismutase activity], in Kidney Tubules, Proximal, Cell Line (PMID 34560070)
- SRT1720 inhibits the reaction [Cisplatin results in decreased superoxide dismutase activity], in Chondrocytes, Cell Line, Transformed (PMID 37497868)
- Vehicle Emissions promotes the reaction [Cisplatin results in decreased superoxide dismutase activity], in HEK293 Cells (PMID 24113306)
- Cisplatin results in decreased transepithelial water transport, in Kidney Tubules, Proximal, Cell Line, Transformed (PMID 31076804)
- ARIH1 mutant form inhibits the reaction [Cisplatin results in decreased translation], in Cell Line, Tumor (PMID 25624349)
- Cisplatin results in decreased translation, in Cell Line, Tumor (PMID 25624349)
- salubrinal inhibits the reaction [ARIH1 mutant form inhibits the reaction [Cisplatin results in decreased translation]], in Cell Line, Tumor (PMID 25624349)
- [Omeprazole results in increased susceptibility to Cisplatin] which affects tryptophan metabolic process, in A549 Cells (PMID 35447140)
- [[Omeprazole results in increased susceptibility to Cisplatin] which affects tryptophan metabolic process] which affects the abundance of Tryptophan, in A549 Cells (PMID 35447140)
- [Omeprazole results in increased susceptibility to Cisplatin] which affects tyrosine metabolic process, in A549 Cells (PMID 35447140)
- [[Omeprazole results in increased susceptibility to Cisplatin] which affects tyrosine metabolic process] which affects the abundance of Tyrosine, in A549 Cells (PMID 35447140)
- [Omeprazole results in increased susceptibility to Cisplatin] which affects uracil metabolic process, in A549 Cells (PMID 35447140)
- [[Omeprazole results in increased susceptibility to Cisplatin] which affects uracil metabolic process] which affects the abundance of Uracil, in A549 Cells (PMID 35447140)
- Cisplatin results in decreased wound healing, spreading of cells, in HeLa Cells (PMID 31303961)
- Cisplatin results in decreased wound healing, spreading of cells, in Cervix Uteri, Cell Line, Transformed (PMID 31303961)
- Cisplatin results in decreased wound healing, spreading of cells, in Bone and Bones, Cell Line, Tumor (PMID 32762018)
- Cisplatin results in decreased wound healing, spreading of cells, in Hep G2 Cells (PMID 32918990)
- Cisplatin results in decreased wound healing, spreading of cells, in Colon, Cell Line, Tumor (PMID 39053794)
- kang-lai-te promotes the reaction [Cisplatin results in decreased wound healing, spreading of cells], in Hep G2 Cells (PMID 32918990)
- N-(oxo-5,6-dihydrophenanthridin-2-yl)-N,N-dimethylacetamide hydrochloride promotes the reaction [Cisplatin results in decreased wound healing, spreading of cells], in HeLa Cells (PMID 31303961)
- N-(oxo-5,6-dihydrophenanthridin-2-yl)-N,N-dimethylacetamide hydrochloride promotes the reaction [Cisplatin results in decreased wound healing, spreading of cells], in Cervix Uteri, Cell Line, Transformed (PMID 31303961)
- Ropivacaine promotes the reaction [Cisplatin results in decreased wound healing, spreading of cells], in Colon, Cell Line, Tumor (PMID 39053794)
- [Ropivacaine results in increased susceptibility to Cisplatin] which results in decreased wound healing, spreading of cells, in Colon, Cell Line, Tumor (PMID 39053794)
- [Omeprazole results in increased susceptibility to Cisplatin] which affects xanthine metabolic process, in A549 Cells (PMID 35447140)
- [[Omeprazole results in increased susceptibility to Cisplatin] which affects xanthine metabolic process] which affects the abundance of Xanthine, in A549 Cells (PMID 35447140)
- [verlukast results in decreased xenobiotic export from cell] which results in increased susceptibility to Cisplatin, in Kidney Tubules, Epithelial Cells, Cell Line (PMID 25841332)
